Candidate Mus musculus genes, from OCR of the figure and alias matching: 106821731, Prdx6, Kif9

Caption: Diagrammatic Illustration of the molecular mechanism governing the bimodal effect of ROS responsible for cellular response in response to oxidative stress. Mild to moderate oxidative stress regulates the Nrf2 at physiological level while excessive oxidative stress aberrantly accumulates the Nrf2 into nucleus. Physiological regulations of Nrf2 activates its target antioxidant genes transcription and expression by binding to antioxidant response element (ARE) sites present in the regulatory region of antioxidant genes and maintain the cellular ROS homeostasis which leads to beneficial cell signaling. At higher levels of oxidative stress, aberrant accumulations of Nrf2 in nucleus, paradoxically activated Klf9 transcription by binding to its ARE sites present in Klf9 gene promoter, and this aberrant Klf9 expression repressed some of the antioxidant genes, such as Prdx6. Finally, these phenomena result in Klf9 abundance-dependent increased ROS amplification, and subsequent cell injuries/death at least in part by transcriptional suppression of Prdx6. Taken together, our data demonstrate that Nrf2-Klf9-Prdx6-axis can play a role in determining ROS-mediated signaling pathway and biological response(s) in conditions of oxidative stress.
Paper: Switching of Redox Signaling by Prdx6 Expression Decides Cellular Fate by Hormetic Phenomena Involving Nrf2 and Reactive Oxygen Species. Bhavana Chhunchha, et al. Cells. 2022 Apr;11(8):1266. PMC9028283, F12
Pathway figure: Switching of Redox Signaling by Prdx6 Expression Decides Cellular Fate by Hormetic Phenomena Involving Nrf2 and Reactive Oxygen Species
